Reaction: S-Adenosyl-L-methionine + 3,4-Dihydroxyphenylethyleneglycol <-> S-Adenosyl-L-homocysteine + 3-Methoxy-4-hydroxyphenylethyleneglycol (SABIO-RK)